beta-Naphthoflavone
Danio rerio, Comparative Toxicogenomics Database, MeSH D019324

Beta-Naphthoflavone results in increased expression of mRNA:
- cyp3c1, cyp3c2, cyp3c3, cyp3c4 (PMID 30393146)
- cyp1a, hmox1a, nfe2l2a (PMID 17292976)
- cyp1c1, cyp1c2 (PMID 21504756)
- abcb4 (PMID 26387481)
- cyp1a (PMID 27492224)

Beta-Naphthoflavone binds to protein:
- ahr2 (PMID 12130674)

Beta-Naphthoflavone results in increased activity of protein:
- cyp1a (PMID 28982082)

Beta-Naphthoflavone results in increased expression of protein:
- cyp1a (PMID 19056132)

Interactions in context:
- beta-Naphthoflavone binds to and results in increased activity of AHR protein (PMID 20674047)
- AHR2 protein affects the susceptibility to beta-Naphthoflavone (PMID 20554057)
- beta-Naphthoflavone binds to and results in increased activity of AHR2 protein (PMID 16214955)
- ARNT protein affects the susceptibility to beta-Naphthoflavone (PMID 20554057)
- Chlorodiphenyl (54% Chlorine) inhibits the reaction [beta-Naphthoflavone results in increased activity of CYP1A protein] (PMID 28982082)
- Chlorpyrifos inhibits the reaction [beta-Naphthoflavone results in increased activity of CYP1A protein] (PMID 28982082)
- ellipticine inhibits the reaction [beta-Naphthoflavone results in increased expression of CYP1A protein] (PMID 19056132)
- [beta-Naphthoflavone co-treated with alpha-naphthoflavone] results in increased expression of GCLC mRNA (PMID 19233942)
- [beta-Naphthoflavone co-treated with alpha-naphthoflavone] results in increased expression of GPX1 mRNA (PMID 19233942)
- [beta-Naphthoflavone co-treated with alpha-naphthoflavone] results in increased expression of GSTP1 mRNA (PMID 19233942)
- NFE2L2A protein affects the susceptibility to [beta-Naphthoflavone co-treated with alpha-naphthoflavone] (PMID 19233942)
- [beta-Naphthoflavone co-treated with alpha-naphthoflavone] results in increased expression of SOD1 mRNA (PMID 19233942)
- [beta-Naphthoflavone co-treated with alpha-naphthoflavone] results in increased expression of SOD2 mRNA (PMID 19233942)

Effects on cell and tissue processes:
- beta-Naphthoflavone results in increased cellular response to xenobiotic stimulus, in Hepatocytes, Cell Line (PMID 34654992)
- beta-Naphthoflavone results in increased chemosensory behavior (PMID 29499247)
- beta-Naphthoflavone results in decreased embryonic morphogenesis, in Embryo, Nonmammalian (PMID 27492224)
- beta-Naphthoflavone results in increased positive regulation of DNA-binding transcription factor activity, in Hepatocytes, Cell Line (PMID 34654992)
- beta-Naphthoflavone results in increased positive regulation of locomotion involved in locomotory behavior (PMID 29499247)
- beta-Naphthoflavone results in increased response to toxic substance, in Body Regions (PMID 28982082)
- [beta-Naphthoflavone results in increased response to toxic substance] which results in increased susceptibility to Chlorpyrifos, in Body Regions (PMID 28982082)
- beta-Naphthoflavone results in increased xenobiotic metabolic process, in Hepatocytes, Cell Line (PMID 34654992)
